Maraviroc
Homo sapiens, Comparative Toxicogenomics Database, MeSH D000077592

Interactions in context:
- Maraviroc inhibits the reaction [CCL3 protein binds to CCR5 protein] (PMID 15644495)
- Maraviroc inhibits the reaction [CCL5 protein binds to CCR5 protein] (PMID 15644495)
- Maraviroc binds to and results in decreased activity of CCR5 protein (PMID 21128663)

Effects on cell and tissue processes:
- Maraviroc affects carnitine transmembrane transport, in Placenta, Microvilli, Cell Membrane (PMID 30735677)
- [Maraviroc affects carnitine transmembrane transport] which results in decreased import of Carnitine, in Placenta, Microvilli, Cell Membrane (PMID 30735677)
- Maraviroc inhibits the reaction [CCL5 protein results in increased positive regulation of cytosolic calcium ion concentration], in HEK293 Cells (PMID 15644495)
- Maraviroc results in decreased viral entry into host cell, in Neuroglia, Cells, Cultured (PMID 23751259)
- Morphine inhibits the reaction [Maraviroc results in decreased viral entry into host cell], in Neuroglia, Cells, Cultured (PMID 23751259)
